GLRA2: pathway-derived functional interactions
Reactome functional interaction network. Organism: Homo sapiens.

GLRA2 is functionally linked, without direction, to [same complex, shared input] NBEA.
GLRA2 is functionally linked, without direction, to [same complex] GLRB.